Relations of Homo sapiens WDR35 in Comparative Toxicogenomics Database, through Pathway Commons
Pathway Commons computed the links between genes from records about chemicals. Many just mean that two genes share a chemical or a treatment in the cited papers.

WDR35 has its expression controlled by NOG [PMID 27188386].
WDR35 is affected by 17beta-estradiol [PMID 31614463]; 2,3,7,8-tetrachlorodibenzodioxine [PMID 20106945, 21632981, 33387578]; CGP 52608 [PMID 28238834]; Copper [PMID 20971185]; all-trans-retinoic acid [PMID 33167477]; benzo[a]pyrene [PMID 27901495]; bisphenol A [PMID 31601247]; cadmium atom [PMID 35301059]; dorsomorphin [PMID 27188386]; leflunomide [PMID 28988120]; methyl methanesulfonate [PMID 23649840]; phenylmercury acetate [PMID 26272509, 27188386]; sunitinib [PMID 31533062]; valproic acid [PMID 23179753, 25979313, 29154799].
WDR35 is in a complex with RORA.